EC 1.4.3.2: L-amino-acid oxidase (BRENDA) (part 3 of 9)

Geueke, B.; Hummel, W. Heterologous expression of Rhodococcus opacus L-Amino acid oxidase of Streptomyces lividans (2003), Protein Expr. Purif., 28, 303-309.
Organisms: Rhodococcus opacus
Protein: Q8VPD4 (Q8VPD4: lao-gene; DSM 43250 strain)
Substrates and products: L-alanine + H2O + O2 -> 2-oxopropanoic acid + NH3 + H2O2; L-alanine + H2O + O2 -> 2-oxopropanoic acid + NH3 + H2O2 (highly enantioselective enzyme with a broad substrate specificity); L-alanine + H2O + O2 <=> pyruvate + NH3 + H2O2
Inhibitors (-): L-alanine
Ki: wild-type L-AAO, no substrate inhibition up to 0.5 M L-alanine; 221 mM for L-alanine (recombinant L-AAO, expressed in and Streptomyces lividans, 30°C, pH 7.6)
KM: 0.31 mM for L-alanine (wild-type enzyme, 30°C, pH 7.6); 0.45 mM for L-alanine (recombinant enzyme, expressed in Streptomyces lividans, 30°C, pH 7.6)
kcat: 0.052-2.1 s-1 for L-alanine (wild-type enzyme); 0.057-0.65 s-1 for L-alanine (recombinant enzyme, expressed in and Streptomyces lividans, 30°C, pH 7.6)
Specific activity: 5.4 µmol/min/mg (wild-type enzyme: 76fold purification, recombinant enzyme, expressed in and Streptomyces lividans: 186fold purification, 30°C, pH 7.6); 5.4 µmol/min/mg (wild-type and recombinant enzyme)
pH optimum: 7.6 (assay at)
Temperature optimum: 30 °C (assay at)
Cloning: expression in Streptomyces lividans; expression into different Escherchia coli and Streptomyces lividans vectors. Expression in Escherichia coli results in an insoluble protein whereas Steptomyces lividans is a suitable host for the heterologous production of L-AAO
Purification: wild-type and recombinant enzyme; wild-type, 76fold, recombinant L-AAO expressed in and Streptomyces lividans, 186fold
Names used: L-AAO

Zhang, H.; Teng, M.; Niu, L.; Wang, Y.; Liu, Q.; Huang, Q.; Hao, Q.; Dong, Y.; Liu, P. Purification, partial characterization, crystallization and structural determination of AHP-LAAO, a novel L-amino-acid oxidase with cell apoptosis-inducing activity from Agkistrodon halys pallas venom (2004), Acta Crystallogr. Sect. D, 60, 974-977.
Organisms: Gloydius halys
Substrates and products: L-Leu + H2O + O2 -> 4-methyl-2-oxopentanoic acid + NH3 + H2O2
KM: 0.25 mM for L-Leu
kcat: 31.1 s-1 for L-Leu
Source tissue: venom
Molecular weight: 60700 Da (MALDI-TOF mass spectrometry)
pH optimum: 8.8
Crystal structure: hanging drop vapour-diffusion method

Zhang, Y.J.; Wang, J.H.; Lee, W.H.; Wang, Q.; Liu, H.; Zheng, Y.T.; Zhang, Y. Molecular characterization of Trimeresurus stejnegeri venom L-amino acid oxidase with potential anti-HIV activity (2003), Biochem. Biophys. Res. Commun., 309, 598-604.
Organisms: Trimeresurus stejnegeri
Protein: Q6WP39
Source tissue: venom
Application: medicine (enzyme displays dosedependent inhibition on HIV-1 infection and replication)
Names used: TSV-LAO

Sakurai, Y.; Shima, M.; Matsumoto, T.; Takatsuka, H.; Nishiya, K.; Kasuda, S.; Fujimura, Y.; Yoshioka, A. Anticoagulant activity of M-LAO, L-amino acid oxidase purified from Agkistrodon halys blomhoffii, through selective inhibition of factor IX (2003), Biochim. Biophys. Acta, 1649, 51-57.
Organisms: Gloydius blomhoffii
Natural substrates and products: the enzyme has anticoagulant activity that impairs the intrinsic clotting by inhibiting factor IX
Substrates and products: enzyme possesses anticoagulant activity
Source tissue: venom
Names used: M-LAO

Stabeli, R.G.; Marcussi, S.; Carlos, G.B.; Pietro, R.C.; Selistre-de-Araujo, H.S.; Giglio, J.R.; Oliveira, E.B.; Soares, A.M. Platelet aggregation and antibacterial effects of an l-amino acid oxidase purified from snake venom (2004), Bioorg. Med. Chem., 12, 2881-2886.
Organisms: Bothrops alternatus
Natural substrates and products: the enzyme induces platelet aggregation and shows bactericidal activity against Escherichia coli and Staphylococcus aureus. The enzyme is slightly hemorrhagic and induces edema in mouse
Source tissue: venom
Post-translational modification: glycoprotein (deglycosylation does not alter the enzymatic activity of the acid glycoprotein)
Subunits: dimer (2 * 66000, SDS-PAGE)
Molecular weight: 66000 Da (2 * 66000, SDS-PAGE); 120000 Da (gel filtration)
pI: 4.9
Names used: Balt-LAAO-I

Iijima, R.; Kisugi, J.; Yamazaki, M. L-amino acid oxidase activity of an antineoplastic factor of a marine mollusk and its relationship to cytotoxicity (2003), Dev. Comp. Immunol., 27, 505-512.
Organisms: Dolabella auricularia
Natural substrates and products: L-amino acid + H2O + O2 -> 2-oxo acid + NH3 + H2O2 (cell death induced by the enzyme is of two types, one non-apoptotic and the other apoptotic. The effect is not dependent on the acute toxicity of H2O2)
Names used: DAA; Dolabellanin

Mason, J.M.; Naidu, M.D.; Barcia, M.; Porti, D.; Chavan, S.S.; Chu, C.C. IL-4-induced gene-1 is a leukocyte L-amino acid oxidase with an unusual acidic pH preference and lysosomal localization (2004), J. Immunol., 173, 4561-4567.
Organisms: Mus musculus
Substrates and products: L-Dopa + H2O + O2 -> ? + NH3 + H2O2 (about 10% of the activity with L-Phe); L-Phe + H2O + O2 -> phenylpyruvate + NH3 + H2O2 (best substrate); L-Pro + H2O + O2 -> ? + NH3 + H2O2 (less than 10% of the activity with L-Phe); L-tryptophan + H2O + O2 -> indole-3-pyruvate + NH3 + H2O2 (about 30% of the activity with L-Phe); L-Tyr + H2O + O2 -> p-hydroxyphenylpyruvate + NH3 + H2O2 (about 40% of the activity with L-Phe); the enzyme has a preference for aromatic amin acids, less than 5% of the activity with L-Phe: Gln, Gly, Asn, His, Leu, Glu, Lys
KM: 6.5 mM for L-Phe
Localisation: lysosome
Source tissue: leukocyte
Post-translational modification: glycoprotein (N-linked glycosylation)
pH optimum: 4
Names used: IL4I1; Il4i1 protein

Lu, Q.M.; Wei, Q.; Jin, Y.; Wei, J.F.; Wang, W.Y.; Xiong, Y.L. L-amino acid oxidase from Trimeresurus jerdonii snake venom: purification, characterization, platelet aggregation-inducing and antibacterial effects (2002), J. Nat. Toxins, 11, 345-352.
Organisms: Protobothrops jerdonii
Substrates and products: formation of H2O2 is essential for the enzyme to induce platelet aggregation
Cofactors: FMN (contains 2 mol of FMN per mol of enzyme)
Source tissue: venom
Subunits: dimer (2 * 55000, SDS-PAGE)
Molecular weight: 55000 Da (2 * 55000, SDS-PAGE); 110000 Da (gel filtration)
Names used: TJ-LAO

Cooper, A.J.; Pinto, J.T. Aminotransferase, L-amino acid oxidase and beta-lyase reactions involving L-cysteine S-conjugates found in allium extracts. Relevance to biological activity? (2005), Biochem. Pharmacol., 69, 209-220.
Organisms: Crotalus adamanteus
Substrates and products: (1,1,2,2-tetrafluoroethyl)-L-cysteine + H2O + O2 -> 2-oxo-3-[(1,1,2,2-tetrafluoroethyl)sulfanyl]propanoic acid + NH3 + H2O2 (80% of the activity with L-methionine); L-cysteine + H2O + O2 -> 2-oxo-3-mercaptopropanoic acid + NH3 + H2O2 (40% of the activity with L-methionine); L-cystine + H2O + O2 -> ? + NH3 + H2O2 (35% of the activity with L-methionine); L-glutamine + H2O + O2 -> 2-oxoglutaramate + NH3 + H2O2 (10% of the activity with L-methionine); L-methionine + H2O + O2 -> 4-methylsulfanyl-2-oxobutanoate + NH3 + H2O2; S-allyl-L-cysteine + H2O + O2 -> 2-oxo-3-(prop-2-en-1-ylsulfanyl)propanoic acid + NH3 + H2O2 (94% of the activity with L-methionine); S-allylmercapto-L-cysteine + H2O + O2 -> 2-oxo-3-[(2-thioxoethyl)sulfanyl]propanoic acid + NH3 + H2O2 (26% of the activity with L-methionine); S-benzothiazolyl-L-cysteine + H2O + O2 -> 3-(1,3-benzothiazol-3(2H)-ylsulfanyl)-2-oxopropanoic acid + NH3 + H2O2 (161% of the activity with L-methionine); S-methylmercapto-L-cysteine + H2O + O2 -> ? + NH3 + H2O2 (66% of the activity with L-methionine); S-penta-1,3-dienylmercapto-L-cysteine + H2O + O2 -> ? + NH3 + H2O2 (7% of the activity with L-methionine); S-propylmercapto-L-cysteine + H2O + O2 -> 2-oxo-3-[(3-thioxopropyl)sulfanyl]propanoic acid + NH3 + H2O2 (16% of the activity with L-methionine)

Faust, A.; Geueke, B.; Niefind, K.; Hummel, W.; Schomburg, D. Crystallization and preliminary X-ray analysis of a bacterial L-amino-acid oxidase from Rhodococcus opacus (2006), Acta crystallogr. Sect. F, 62, 279-281.
Organisms: Rhodococcus opacus
Cofactors: FAD (non-covalently bound)
Subunits: dimer (2 * 542000, calculated and crystallization data)
Molecular weight: 542000 Da (2 * 542000, calculated and crystallization data)
Names used: RoLAAO

Ande, S.R.; Kommoju, P.R.; Draxl, S.; Murkovic, M.; Macheroux, P.; Ghisla, S.; Ferrando-May, E. Mechanisms of cell death induction by L-amino acid oxidase, a major component of ophidian venom (2006), Apoptosis, 11, 1439-1451.
Organisms: Calloselasma rhodostoma
Natural substrates and products: enzyme induces necrosis and apoptosis in Jurkat cells, in presence of catalase that scavenges H2O2 a switch to apoptosis is observed
Post-translational modification: glycoprotein (desialysation reduces cytotoxicity of enzyme. Glycan moiety of enzyme is involved in binding and internalization to Jurkat cells)

Davis, M.A.; Askin, M.C.; Hynes, M.J. Amino acid catabolism by an areA-regulated gene encoding an L-amino acid oxidase with broad substrate specificity in Aspergillus nidulans (2005), Appl. Environ. Microbiol., 71, 3551-3555.
Organisms: Aspergillus nidulans
Variants: loss of function mutants reverse the areA102 phenotype that results in pleiotropic effects on nitrogen utilization, areA102 encodes a GATA transkription factor. Elevated enzyme expression in an areA102 background accounts for the strong growth of these strains on amino acids that are substrates for the enzyme
Names used: sarA

Findrik, Z.; Vasic-Racki, E.; Primozic, M.; Habulin, M.; Knez, Z. Enzymatic activity of L-amino acid oxidase from snake venom Crotalus adamanteus in supercritical CO2 (2005), Biocatal. Biotransform., 23, 315-321.
Organisms: Crotalus adamanteus
Substrates and products: 3,4-dihydroxyphenyl-L-Ala + H2O + O2 -> 3-(3,4-dihydroxyphenyl)-2-oxopropanoate + NH3 + H2O2
Application: synthesis (use of enzyme as a catalyst in supercritical CO2. enzyme activity increases after exposure to supercritical conditions by up to 15%. Enzyme is more stable in supercritical CO2 than under atmospherical pressure, and oxidation of 3,4-dihydroxyphenyl-L-Ala is best under supercritical conditions)

Izidoro, L.F.; Ribeiro, M.C.; Souza, G.R.; SantAna, C.D.; Hamaguchi, A.; Homsi-Brandeburgo, M.I.; Goulart, L.R.; Beleboni, R.O.; Nomizo, A.; Sampaio, S.V.; Soares, A.M.; Rodrigues, V.M. Biochemical and functional characterization of an L-amino acid oxidase isolated from Bothrops pirajai snake venom (2006), Bioorg. Med. Chem., 14, 7034-7043.
Organisms: Bothrops pirajai
Natural substrates and products: enzyme induces time-dependent platelet aggregation, mouse paw edema, shows cytotoxic activity against Escherichia coli, Pseudomonas aeruginosa, Leishmania sp., and tumor cells
Substrates and products: L-histidine + H2O + O2 -> 3-(1H-imidazol-4-yl)-2-oxopropionic acid + NH3 + H2O2 (substrate affinity in decreasing order: L-phenylalanine, L-tyrosine, L-tryptophan, L-leucine, L-methionine, L-isoleucine, L-valine, L-histidine); L-isoleucine + H2O + O2 -> 3-methyl-2-oxo-pentanoic acid + NH3 + H2O2 (substrate affinity in decreasing order: L-phenylalanine, L-tyrosine, L-tryptophan, L-leucine, L-methionine, L-isoleucine, L-valine, L-histidine); L-leucine + H2O + O2 -> 4-methyl-2-oxopentanoic acid + NH3 + H2O2 (substrate affinity in decreasing order: L-phenylalanine, L-tyrosine, L-tryptophan, L-leucine, L-methionine, L-isoleucine, L-valine, L-histidine); L-methionine + H2O + O2 -> 4-methylsulfanyl-2-oxobutanoate + NH3 + H2O2 (substrate affinity in decreasing order: L-phenylalanine, L-tyrosine, L-tryptophan, L-leucine, L-methionine, L-isoleucine, L-valine, L-histidine); L-phenylalanine + H2O + O2 -> phenylpyruvate + NH3 + H2O2 (substrate affinity in decreasing order: L-phenylalanine, L-tyrosine, L-tryptophan, L-leucine, L-methionine, L-isoleucine, L-valine, L-histidine); L-tryptophan + H2O + O2 -> indole-3-pyruvate + NH3 + H2O2 (substrate affinity in decreasing order: L-phenylalanine, L-tyrosine, L-tryptophan, L-leucine, L-methionine, L-isoleucine, L-valine, L-histidine); L-tyrosine + H2O + O2 -> p-hydroxyphenylpyruvate + NH3 + H2O2 (substrate affinity in decreasing order: L-phenylalanine, L-tyrosine, L-tryptophan, L-leucine, L-methionine, L-isoleucine, L-valine, L-histidine); L-valine + H2O + O2 -> 2-oxoisovalerate + NH3 + H2O2 (substrate affinity in decreasing order: L-phenylalanine, L-tyrosine, L-tryptophan, L-leucine, L-methionine, L-isoleucine, L-valine, L-histidine)
Specific activity: 300 µmol/min/mg (substrate L-histidine, 25°C, pH 7.2); 410 µmol/min/mg (substrate L-valine, 25°C, pH 7.2); 435 µmol/min/mg (substrate L-isoleucine, 25°C, pH 7.2); 440 µmol/min/mg (substrate L-methionine, 25°C, pH 7.2); 580 µmol/min/mg (substrate L-leucine, 25°C, pH 7.2); 585 µmol/min/mg (substrate L-tryptophan, 25°C, pH 7.2); 685 µmol/min/mg (substrate L-tyrosine, 25°C, pH 7.2); 765 µmol/min/mg (substrate L-phenylalanine, 25°C, pH 7.2)
Source tissue: venom
Post-translational modification: glycoprotein (deglycosylation does not alter enzymatic activity)
Subunits: dimer (2 * 66000, SDS-PAGE)
Molecular weight: 66000 Da (2 * 66000, SDS-PAGE); 130000 Da (gel filtration)
pH optimum: 6-7.4
Temperature optimum: 37 °C
pI: 4.9 (isoelectric focusing)
Names used: Bpir-LAOO-1

Kitani, Y.; Tsukamoto, C.; Zhang, G.; Nagai, H.; Ishida, M.; Ishizaki, S.; Shimakura, K.; Shiomi, K.; Nagashima, Y. Identification of an antibacterial protein as L-amino acid oxidase in the skin mucus of rockfish Sebastes schlegeli (2007), FEBS J., 274, 125-136.
Organisms: Sebastes schlegelii
Protein: lao (A1IGW6)
Natural substrates and products: enzyme shows potent antibacterial activity against fish pathogens
Substrates and products: L-lysine + H2O + O2 -> 6-amino-2-oxohexanoic acid + NH3 + H2O2; enzyme uses only L-lysine as substrate and is ineffective with other proteinaceous amino acids or with D-lysine; SSAP catalyzes oxidation of only L-lysine and is ineffective with any other proteinaceous amino acids. No LAO activity is detected when L-lysine is replaced with D-lysine
Cofactors: FAD
Inhibitors (-): catalase almost completely abolishs the antibacterial activity of SSAP, indicating that H2O2 is the mediator of the activity of SSAP
KM: 0.19 mM for L-lysine; 0.19 mM for L-lysine (37°C)
kcat: 20.4 s-1 for L-lysine; 20.4 s-1 for L-lysine (37°C)
Specific activity: 10.2 µmol/min/mg; 10.2 µmol/min/mg (37°C)
Source tissue: skin (skin mucus); skin (mucus)
Post-translational modification: glycoprotein (protein contains N-linked glycochains)
Subunits: dimer (2 * 53000, SDS-PAGE); homodimer (2 * 53000, SDS-PAGE, 2 * 55261, sequence analysis)
Molecular weight: 53000 Da (2 * 53000, SDS-PAGE); 53000 Da (2 * 53000, SDS-PAGE, 2 * 55261, sequence analysis); 55261 Da (2 * 53000, SDS-PAGE, 2 * 55261, sequence analysis); 120000 Da (gel filtration)
Cloning: into the pT7Blue T-vector
Purification: to homogeneity by affinity chromatography, anion-exchange chromatography and gel filtration
Application: LAO is involved in the innate immunity of fish skin. Shows potent antibacterial activity against fish pathogens, specifically Gram-negative bacteria such as Aeromonas hydrophila, Aeromonas salmonicida and Photobacterium damselae ssp. piscicida
Names used: LAO; Sebastes schlegeli antibacterial protein; SSAP

Yang, H.; Johnson, P.M.; Ko, K.C.; Kamio, M.; Germann, M.W.; Derby, C.D.; Tai, P.C. Cloning, characterization and expression of escapin, a broadly antimicrobial FAD-containing L-amino acid oxidase from ink of the sea hare Aplysia californica (2005), J. Exp. Biol., 208, 3609-3622.
Organisms: Aplysia californica
Protein: Q6IWZ0
Natural substrates and products: native enzyme inhibits the growth of Gram-positive and Gram-negative bacteria, including marine bacteria, and also inhibits the growth of yeasts and fungi. In minimal media, enzyme is bacteriostatic and not bactericidal, but becomes bactericidal in media enriched with Tryptone Peptone
Substrates and products: L-arginine + H2O + O2 -> 2-oxo-5-guanidinovaleric acid + NH3 + H2O2; little or no activity with amino acids other than L-Arg, L-Lys
Cofactors: FAD
Localisation: extracellular
Source tissue: ink
Post-translational modification: glycoprotein (sequence contains one potential glycosylation site. Glycosylation is not essential for antimicrobial activity); proteolytic modification (sequence contains a signal peptide of 18 amino acids)
Subunits: monomer (1 * 60000, SDS-PAGE)
Molecular weight: 60000 Da (gel filtration)
Storage: no decrease in antimicrobial activity during storage for up to 5 months at room temperature
Names used: escapin

Moustafa, I.M.; Foster, S.; Lyubimov, A.Y.; Vrielink, A. Crystal structure of LAAO from Calloselasma rhodostoma with an L-phenylalanine substrate: insights into structure and mechanism (2006), J. Mol. Biol., 364, 991-1002.
Organisms: Calloselasma rhodostoma
Reaction and mechanism: an L-amino acid + H2O + O2 = a 2-oxo carboxylate + NH3 + H2O2 (reaction mechanism. Catalytic amino acids are H223 in two conformations, G464 and R322)
Substrates and products: L-phenylalanine + H2O + O2 -> phenylpyruvate + NH3 + H2O2
Crystal structure: in complex with substrate L-phenylalanine

Faust, A.; Niefind, K.; Hummel, W.; Schomburg, D. The structure of a bacterial l-amino acid oxidase from Rhodococcus opacus gives new evidence for the hydride mechanism for dehydrogenation (2006), J. Mol. Biol., 367, 234-248.
Organisms: Rhodococcus opacus
Reaction and mechanism: an L-amino acid + H2O + O2 = a 2-oxo carboxylate + NH3 + H2O2 (hydride transfer mechanism)
Substrates and products: L-alanine + H2O + O2 -> 2-oxopropanoic acid + NH3 + H2O2; L-phenylalanine + H2O + O2 -> phenylpyruvate + NH3 + H2O2; L-phenylalanine + H2O + O2 -> phenylpyruvate + NH3 + H2O2 (hydride transfer as the mechanism of dehydrogenation. The substrate-binding domain of LAAO is made up of residues 52-128, 230-238 and 315-422. The substrate-binding domain has almost the same topology as the snake venom LAAO)
Cofactors: FAD; FAD (the whole cofactor is buried inside the protein and is not solvent accessible. The FAD-binding domain consists of three discontinuous regions of the structure: residues 4-51, 239-314 and 423-488. The main structural feature of this domain is a fivestranded beta-pleated sheet sandwiched between three alpha-helices and a four-stranded beta-pleated sheet. The FAD-binding domain corresponds to a general topology throughout the whole GR2-famil)
Inhibitors (-): anthranilate
Subunits: homodimer (high-resolution)
Crystal structure: as HgCl2-derivative, native protein and in complex with L-alanine, L-phenylalanine or o-aminobenzoate
Application: a helical domain is exclusively responsible for the unusual dimerisation mode of the enzyme and is not found in other members of the family so far. Most groups present at the active site are involved in substrate recognition, binding and fixation, i.e. they direct the trajectory of the interacting orbitals. In this mode of catalysis orbital steering/interactions are the predominant factors for the chemical step(s). A mirrorsymmetrical relationship between the two substrate-binding sites of D and L-amino acid oxidases is observed which facilitates enantiomeric selectivity while preserving a common arrangement of the residues in the active site
Names used: LAAO

Kommoju, P.R.; Macheroux, P.; Ghisla, S. Molecular cloning, expression and purification of L-amino acid oxidase from the Malayan pit viper Calloselasma rhodostoma (2007), Protein Expr. Purif., 52, 89-95.
Organisms: Calloselasma rhodostoma
Protein: expression in Pichia pastoris
Substrates and products: L-leucine + H2O + O2 -> 4-methyl-2-oxopentanoic acid + NH3 + H2O2 (substrate affinity in decreasing order: L-methionine, L-leucine, L-phenylalanine, L-tyrosine, L-tryptophan); L-methionine + H2O + O2 -> 4-methylsulfanyl-2-oxobutanoate + NH3 + H2O2 (substrate affinity in decreasing order: L-methionine, L-leucine, L-phenylalanine, L-tyrosine, L-tryptophan); L-phenylalanine + H2O + O2 -> phenylpyruvate + NH3 + H2O2 (substrate affinity in decreasing order: L-methionine, L-leucine, L-phenylalanine, L-tyrosine, L-tryptophan); L-tryptophan + H2O + O2 -> 3-indole-2-oxopropanoate + NH3 + H2O2 (substrate affinity in decreasing order: L-methionine, L-leucine, L-phenylalanine, L-tyrosine, L-tryptophan); L-tyrosine + H2O + O2 -> p-hydroxyphenylpyruvate + NH3 + H2O2 (substrate affinity in decreasing order: L-methionine, L-leucine, L-phenylalanine, L-tyrosine, L-tryptophan)
Inhibitors (-): tunicamycin (inhibits secretion of recombinant LAAO)
Specific activity: 0.01 µmol/min/mg (supernatant from the culture medium); 3.15 µmol/min/mg (purified enzyme)
Localisation: extracellular
Post-translational modification: glycoprotein
Subunits: x * 62000, SDS-PAGE; homodimer (2 * 60000, SDS-PAGE)
Molecular weight: 60000 Da (2 * 60000, SDS-PAGE); 62000 Da (x * 62000, SDS-PAGE)
Cloning: LAAO open reading frame inserted after the alpha-MF-signal sequence. Expressed in Pichia pastoris
Purification: by ion exchange and gel filtration, to homogeneity; recombinant enzyme
Application: expressed LAAO exhibits the same electrophoretic mobility as native LAAO and exhibits approximately the same extent of glycosylation as authentic LAAO from snake venom. Catalytic properties and substrate specificity of recombinant LAAO are similar to those of native enzyme
Names used: LAAO

Butzke, D.; Hurwitz, R.; Thiede, B.; Goedert, S.; Rudel, T. Cloning and biochemical characterization of APIT, a new L-amino acid oxidase from Aplysia punctata (2005), Toxicon, 46, 479-489.
Organisms: Aplysia punctata
Protein: Q6T277
Natural substrates and products: enzyme shows tumoricidal activity
Substrates and products: L-arginine + H2O + O2 -> 2-oxo-5-guanidinovaleric acid + NH3 + H2O2; L-lysine + H2O + O2 -> 6-amino-2-oxohexanoic acid + NH3 + H2O2; no substrate: D-lysine
Cofactors: FAD
Source tissue: ink
Post-translational modification: glycoprotein (weakly glycosylated, sequence lacks classical N-glycosylation sites)
Subunits: x * 60000, SDS-PAGE, x * 60167, calculated
Molecular weight: 60000 Da (x * 60000, SDS-PAGE, x * 60167, calculated); 60167 Da (x * 60000, SDS-PAGE, x * 60167, calculated)
pI: 4.6 (calculated)
Thermal stability: 50 °C (stable within this range); 60 °C (10 min, 80% loss of activity); 70 °C (10 min, complete loss of activity)
Stability: resistant against tryptic digest
Names used: APIT; ink toxin 1

Toyama, M.H.; Toyama, D.d.e.O.; Passero, L.F.; Laurenti, M.D.; Corbett, C.E.; Tomokane, T.Y.; Fonseca, F.V.; Antunes, E.; Joazeiro, P.P.; Beriam, L.O.; Martins, M.A.; Monteiro, H.S.; Fonteles, M.C. Isolation of a new L-amino acid oxidase from Crotalus durissus cascavella venom (2006), Toxicon, 47, 47-57.
Organisms: Crotalus durissus cascavella
Natural substrates and products: enzyme induces dose-dependent platelet aggregation, which is abolished by catalase, inhibits the growth of Gram-negative and Gram-positive bacteria and has antileishmanic activity
Substrates and products: L-leucine + H2O + O2 -> 4-methyl-2-oxopentanoic acid + NH3 + H2O2
Inhibitors (-): aspirin; indomethacin
KM: 0.0465 mM for L-leucine (pH 8.0, 37°C)
Source tissue: venom
Molecular weight: 68000 Da (gel filtration)
pH optimum: 6.5
pI: 5.43 (isoelectric focusing)

Tonismaegi, K.; Samel, M.; Trummal, K.; Roennholm, G.; Siigur, J.; Kalkkinen, N.; Siigur, E. L-amino acid oxidase from Vipera lebetina venom: isolation, characterization, effects on platelets and bacteria (2006), Toxicon, 48, 227-237.
Organisms: Macrovipera lebetina
Substrates and products: L-arginine + H2O + O2 -> 2-oxo-5-guanidinovaleric acid + NH3 + H2O2 (substrate affinity in decreasing order: L-methionine, L-tryptophan, L-leucine, L-histidine, L-phenylalanine, L-arginine, L-isoleucine); L-histidine + H2O + O2 -> 3-(1H-imidazol-4-yl)-2-oxopropionic acid + NH3 + H2O2 (substrate affinity in decreasing order: L-methionine, L-tryptophan, L-leucine, L-histidine, L-phenylalanine, L-arginine, L-isoleucine); L-isoleucine + H2O + O2 -> 3-methyl-2-oxo-pentanoate + NH3 + H2O2 (substrate affinity in decreasing order: L-methionine, L-tryptophan, L-leucine, L-histidine, L-phenylalanine, L-arginine, L-isoleucine); L-leucine + H2O + O2 -> 4-methyl-2-oxopentanoic acid + NH3 + H2O2 (substrate affinity in decreasing order: L-methionine, L-tryptophan, L-leucine, L-histidine, L-phenylalanine, L-arginine, L-isoleucine); L-methionine + H2O + O2 -> 4-methylsulfanyl-2-oxobutanoate + NH3 + H2O2 (substrate affinity in decreasing order: L-methionine, L-tryptophan, L-leucine, L-histidine, L-phenylalanine, L-arginine, L-isoleucine); L-phenylalanine + H2O + O2 -> phenylpyruvate + NH3 + H2O2 (substrate affinity in decreasing order: L-methionine, L-tryptophan, L-leucine, L-histidine, L-phenylalanine, L-arginine, L-isoleucine); L-tryptophan + H2O + O2 -> 3-indole-2-oxopropanoate + NH3 + H2O2 (substrate affinity in decreasing order: L-methionine, L-tryptophan, L-leucine, L-histidine, L-phenylalanine, L-arginine, L-isoleucine)
KM: 0.17 mM for L-tryptophan (pH 8.5, 25°C); 0.4 mM for L-leucine (pH 8.5, 25°C); 0.65 mM for L-methionine (pH 8.5, 25°C)
kcat: 0.21 s-1 for L-methionine (pH 8.5, 25°C); 42.6 s-1 for L-tryptophan (pH 8.5, 25°C); 52 s-1 for L-leucine (pH 8.5, 25°C); 80.3 s-1 for L-methionine (pH 8.5, 25°C)
Specific activity: 3.8 µmol/min/mg (substrate L-isoleucine, pH 8.5, 25°C); 4.5 µmol/min/mg (substrate L-arginine, pH 8.5, 25°C); 4.5 µmol/min/mg (substrate L-phenylalanine, pH 8.5, 25°C); 5.5 µmol/min/mg (substrate L-histidine, pH 8.5, 25°C); 6.5 µmol/min/mg (substrate L-leucine, pH 8.5, 25°C); 7.2 µmol/min/mg (substrate L-tryptophan, pH 8.5, 25°C); 14.4 µmol/min/mg (substrate L-methionine, pH 8.5, 25°C)
Source tissue: venom
Subunits: dimer (2 * 60900, MALDI-TOF, 2 * 66000, SDS-PAGE)
Molecular weight: 60900 Da (2 * 60900, MALDI-TOF, 2 * 66000, SDS-PAGE); 66000 Da (2 * 60900, MALDI-TOF, 2 * 66000, SDS-PAGE); 140000 Da (or above, gel filtration)
Thermal stability: 70 °C (15 min, complete inactivation)
Storage: -20°C, loss of 80% of activity; 25°C, stable for at least 24h; 4°C, stable for at least 24h

Li, R.; Zhu, S.; Wu, J.; Wang, W.; Lu, Q.; Clemetson, K.J. L-amino acid oxidase from Naja atra venom activates and binds to human platelets (2008), Acta Biochim. Biophys. Sin., 40, 19-26.
Organisms: Naja atra
Substrates and products: L-leucine + H2O + O2 -> 4-methyl-2-oxopentanoic acid + NH3 + H2O2
Inhibitors (-): EDTA (inhibits platelet aggregation induced by LAAO); EMD 132338 (inhibits platelet aggregation induced by LAAO); LAAO has no activity on platelets in platelet-rich plasma. Catalase inhibits the platelet aggregation and platelet protein phosphorylation induced by LAAO
Source tissue: venom
Purification: by cation ion exchange chromatography, gel filtration and anion ion exchange chromatography, to homogeneity
Application: LAAO dose-dependently induces aggregation of washed human platelets. It induces tyrosine phosphorylation of a number of platelet proteins including Src kinase, spleen tyrosine kinase, and phospholipase C gamma2. Both H2O2 production and binding to platelet membrane proteins may be involved in its action. The enzyme binds to the platelet membrane to enhance the sensitivity of platelets to H2O2. At the same time, H2O2 released by the enzyme activates platelets by an unknown mechanism
Names used: LAAO

Gomez, D.; Espinosa, E.; Bertazzo, M.; Lucas-Elio, P.; Solano, F.; Sanchez-Amat, A. The macromolecule with antimicrobial activity synthesized by Pseudoalteromonas luteoviolacea strains is an L: -amino acid oxidase (2008), Appl. Microbiol. Biotechnol., 79, 925-930.
Organisms: Pseudoalteromonas luteoviolacea, Pseudoalteromonas luteoviolacea CPMOR-1, Pseudoalteromonas luteoviolacea CPMOR-2, Pseudoalteromonas luteoviolacea NCIMB 1893T
Substrates and products: L-arginine + H2O + O2 -> 2-oxo-5-guanidinovaleric acid + NH3 + H2O2 (low enzyme activity) [Pseudoalteromonas luteoviolacea, Pseudoalteromonas luteoviolacea CPMOR-2, Pseudoalteromonas luteoviolacea CPMOR-1, Pseudoalteromonas luteoviolacea NCIMB 1893T]; L-glutamic acid + H2O + O2 -> 2-oxoglutarate + NH3 + H2O2 (high enzyme activity) [Pseudoalteromonas luteoviolacea]; L-glutamine + H2O + O2 -> 2-oxoglutaramate + NH3 + H2O2 (high enzyme activity) [Pseudoalteromonas luteoviolacea]; L-histidine + H2O + O2 -> 3-(1H-imidazol-4-yl)-2-oxopropionic acid + NH3 + H2O2 (low enzyme activity) [Pseudoalteromonas luteoviolacea, Pseudoalteromonas luteoviolacea CPMOR-2, Pseudoalteromonas luteoviolacea CPMOR-1, Pseudoalteromonas luteoviolacea NCIMB 1893T]; L-isoleucine + H2O + O2 -> 3-methyl-2-oxo-pentanoic acid + NH3 + H2O2 (low enzyme activity) [Pseudoalteromonas luteoviolacea]; L-leucine + H2O + O2 -> 4-methyl-2-oxopentanoic acid + NH3 + H2O2 (high enzyme activity) [Pseudoalteromonas luteoviolacea, Pseudoalteromonas luteoviolacea CPMOR-2, Pseudoalteromonas luteoviolacea CPMOR-1, Pseudoalteromonas luteoviolacea NCIMB 1893T]; L-methionine + H2O + O2 -> 4-methylsulfanyl-2-oxobutanoate + NH3 + H2O2 (high enzyme activity) [Pseudoalteromonas luteoviolacea, Pseudoalteromonas luteoviolacea CPMOR-2, Pseudoalteromonas luteoviolacea CPMOR-1, Pseudoalteromonas luteoviolacea NCIMB 1893T]; L-phenylalanine + H2O + O2 -> phenylpyruvate + NH3 + H2O2 (high enzyme activity) [Pseudoalteromonas luteoviolacea, Pseudoalteromonas luteoviolacea CPMOR-2, Pseudoalteromonas luteoviolacea CPMOR-1, Pseudoalteromonas luteoviolacea NCIMB 1893T]; L-tryptophan + H2O + O2 -> 3-indole-2-oxopropanoate + NH3 + H2O2 (high enzyme activity) [Pseudoalteromonas luteoviolacea]; L-valine + H2O + O2 -> 2-oxoisovalerate + NH3 + H2O2 (low enzyme activity) [Pseudoalteromonas luteoviolacea]
Inhibitors (-): antimicrobial activity can be partially inhibited by catalase [Pseudoalteromonas luteoviolacea]
Subunits: monomer (1 * 110000, SDS-PAGE) [Pseudoalteromonas luteoviolacea]
Molecular weight: 110000 Da (SDS-PAGE) [Pseudoalteromonas luteoviolacea]
Purification: gel filtration [Pseudoalteromonas luteoviolacea]
Application: LAO is a macromolecule with antimicrobial activity, shows broad substrate specificity [Pseudoalteromonas luteoviolacea]
Names used: LAO [Pseudoalteromonas luteoviolacea]

De Vieira Santos, M.M.; SantAna, C.D.; Giglio, J.R.; da Silva, R.J.; Sampaio, S.V.; Soares, A.M.; Fecchio, D. Antitumoural effect of an L-amino acid oxidase isolated from Bothrops jararaca snake venom (2008), Basic Clin. Pharmacol. Toxicol., 102, 533-542.
Organisms: Bothrops jararaca
Protein: Q6TGQ9
Substrates and products: L-isoleucine + H2O + O2 -> 3-methyl-2-oxopentanoic acid + NH3 + H2O2 (high substrate activity); L-leucine + H2O + O2 -> 4-methyl-2-oxopentanoic acid + NH3 + H2O2 (high substrate activity, most specific substrate); L-methionine + H2O + O2 -> 4-methylsulfanyl-2-oxobutanoate + NH3 + H2O2 (high substrate activity); L-phenylalanine + H2O + O2 -> phenylpyruvate + NH3 + H2O2 (high substrate activity, most specific substrate); L-serine, L-proline, L-glycine, L-threonine and L-cysteine are not oxidized
Source tissue: venom
Subunits: homodimer (2 * 60000, SDS-PAGE)
Molecular weight: 60000 Da (2 * 60000, SDS-PAGE); 125000 Da (gel filtration)
pI: 5
Thermal stability: 45 °C (after heating to 45°C, LAAO activity gradually decreases. After heating at 60°C and 70°C for 10 min., 85% and 100% of activity is lost, respectively. Freezing at -70°C for 24 h causes a 50% loss of enzyme activity. After lyophilization, about 15% only of activity is retained)
Purification: by gel filtration, affinity and hydrophobic interaction chromatography
Application: medicine (significantly inhibits Ehrlich ascites tumour growth and induces an influx of polymorphonuclear cells, as well as spontaneous liberation of H2O2 from peritoneal macrophages. Later, LAAO-I induces mononuclear influx and peritoneal macrophage spreading. Animals treated with LAAO-I show higher survival time)
Names used: LAAO-I